Organism: Nitratidesulfovibrio vulgaris (strain ATCC 29579 / DSM 644 / CCUG 34227 / NCIMB 8303 / VKM B-1760 / Hildenborough) (Desulfovibrio vulgaris)

Sub-pathway: 2-hydroxy-3-oxobutyl phosphate from D-ribulose 5-phosphate
Step 1 of 1: 3,4-dihydroxy-2-butanone 4-phosphate synthase, gene ribB (DVU_1775), UniProt Q72B63, EC 4.1.99.12
  D-ribulose 5-phosphate = (2S)-2-hydroxy-3-oxobutyl phosphate + formate + H(+) [RHEA:18457]
  Cofactors: Mg(2+), Mn(2+)
  Function: Catalyzes the conversion of D-ribulose 5-phosphate to formate and 3,4-dihydroxy-2-butanone 4-phosphate.
  Evidence for the pathway: by sequence model

Sub-pathway: riboflavin from 2-hydroxy-3-oxobutyl phosphate and 5-amino-6-(D-ribitylamino)uracil
Step 1 of 2: 6,7-dimethyl-8-ribityllumazine synthase, gene ribH (DVU_1198), UniProt P61940, EC 2.5.1.78
  (2S)-2-hydroxy-3-oxobutyl phosphate + 5-amino-6-(D-ribitylamino)uracil = 6,7-dimethyl-8-(1-D-ribityl)lumazine + phosphate + 2 H2O + H(+) [RHEA:26152]
  Evidence for the pathway: by sequence model

Pathway: riboflavin biosynthesis (cofactor biosynthesis) in Nitratidesulfovibrio vulgaris (strain ATCC 29579 / DSM 644 / CCUG 34227 / NCIMB 8303 / VKM B-1760 / Hildenborough) (Desulfovibrio vulgaris).
